Possible Homo sapiens genes, matched automatically to the figure's text: TRPM7, CASR, RUNX2, SMAD1, CTNNB1, MGP
Possible Mus musculus genes, matched automatically to the figure's text: Trpm7, Casr, Runx2, Smad1, Ctnnb1, Mgp

Caption: Multiple modes of action of Mg2+ in attenuating Pi-induced VC in HAVSMC. This figure summarizes all the knowledge from the previous [, , ] and the current report concerning Mg2+ from its entry into the cell through TRPM7 and its role in crystal composition and structure, modifications of calcification inhibitors, cell viability, osteogenic differentiation, inhibition of the Wnt/β-catenin pathway, and finally the influence of Mg2+ on osteogenes expression (Runx2, Osterix, and Smad1) through specific miR modulation (miR-30b, miR-133a, and miR-143). The question marks indicate undetermined mechanisms. ECM, extracellular matrix; OCN, osteocalcin; MGP, Matrix Gla Protein; OPN, Osteopontin; Ca × Pi, calcium by phosphate product; TRPM7, transient receptor potential melastatin-7; Fzd, Frizzled-3 receptor (Wnt signaling proteins); CASR, calcium sensing receptor.
Paper: Magnesium Attenuates Phosphate-Induced Deregulation of a MicroRNA Signature and Prevents Modulation of Smad1 and Osterix during the Course of Vascular Calcification. Loïc Louvet, et al. Biomed Res Int. 2016;2016:7419524. PMC4933865, F6
Pathway figure: Multiple modes of action of Mg2+ in attenuating Pi-induced VC in HAVSMC
